Pathway figure: Endometrial Cancer Stem Cells: Where Do We Stand and Where Should We Go?
Paper: Endometrial Cancer Stem Cells: Where Do We Stand and Where Should We Go?. Constanze Banz-Jansen, et al. Int J Mol Sci. 2022 Mar;23(6):3412. PMC8955970, F1
Possible Homo sapiens genes, matched automatically to the figure's text: CTNNB1, EGF, MTOR, NANOG, SOX2

Caption: Activated Signaling Pathways in Endometrial Cancer Stem Cells and possible Target Sites. Activated Wnt/β-Catenin Signaling leads to the expression of stemness genes Oct-4, Sox-2 and Nanog as well as activates NF-κB. NF-κB is also activated by the PI3K/AKT/mTOR pathway, whose activation is mediated by tyrosine receptor kinases like HER2 and leads to the expression of genes like c-Myc and Snail. Another receptor contributing to cancer stem cell characteristics is Notch. Possible target sites affecting these pathways as well as stemness, resistance and invasiveness of CSCs are pictured in the black boxes. PI3K = phosphatidylinositol 3-kinase; HER2 = human epidermal growth factor receptor 2; EGF = epidermal growth factor; ECM = extracellular matrix; mTOR = mammalian target of rapamycin.
